A KEGG ortholog group

## Reactions catalysed
* (S)-DNPA <=> 6-Deoxydihydrokalafungin (R06695)

## Pathways
* Biosynthesis of type II polyketide products (map01057)
* Metabolic pathways (map01100)
* Biosynthesis of secondary metabolites (map01110)

## Modules
* Dihydrokalafungin biosynthesis, octaketide => dihydrokalafungin (M00779)

## Functional classification
* KEGG Orthology (KO) > Brite Hierarchies > Protein families: metabolism > Polyketide biosynthesis proteins
* Polyketide biosynthesis proteins > Polyketide tailoring proteins > Others

Name of this ortholog: enoyl reductase
KEGG ortholog K14629
Symbol: actVI4

## References
* Fernandez-Moreno MA et al. DNA sequence and functions of the actVI region of the actinorhodin biosynthetic gene cluster of Streptomyces coelicolor A3(2). J Biol Chem 269:24854-63 (1994) PMID:7929165
